CYP3A5 substrate
KEGG drug group DG02925

## Class
  Metabolizing enzyme substrate

## Members
  Tenapanor
  D11652  Tenapanor (USAN/INN)
  D11653  Tenapanor hydrochloride (JAN/USAN)  <JP/US>
  Fenfluramine
  D07945  Fenfluramine (INN)
  D04148  Fenfluramine hydrochloride (JAN/USAN)  <JP/US>
  D10263  Metformin hydrochloride and saxagliptin hydrochloride  <US>
  Saxagliptin
  D08996  Saxagliptin (USAN/INN)
  D09753  Saxagliptin hydrate (JAN)  <JP/US>
  D10262  Saxagliptin hydrochloride  <US>
  D03213  Apixaban (JAN/USAN/INN)  <JP/US>
  Guanfacine
  D08031  Guanfacine (INN)
  D00606  Guanfacine hydrochloride (JAN/USP)  <JP/US>
  D10932  Etripamil (USAN/INN)  <US>
  Tacrolimus
  D08556  Tacrolimus (INN)
  D00107  Tacrolimus (USP/INN); Tacrolimus hydrate (JP19)  <JP/US>
  D11046  Delgocitinib (JAN/USAN/INN)  <JP/US>
  Oxybutynin
  D00465  Oxybutynin (USAN/INN)  <US>
  D00722  Oxybutynin chloride (USP); Oxybutynin hydrochloride (JP19)  <JP/US>
  D11389  Dutasteride and tamsulosin  <US>
  D03820  Dutasteride (JAN/USP/INN)  <JP/US>
  D11000  Vamorolone (USAN/INN)  <US>
  D10745  Ombitasvir, paritaprevir and ritonavir
  D09731  Crizotinib (JAN/USAN/INN)  <JP/US>
  Selumetinib
  D09666  Selumetinib (USAN/INN)
  D10024  Selumetinib sulfate (JAN/USAN)  <JP/US>
  Lapatinib
  D08108  Lapatinib (INN)
  D04024  Lapatinib ditosylate (USAN); Lapatinib tosilate hydrate (JAN)  <JP/US>
  D03218  Axitinib (JAN/USAN)  <JP/US>
  Naratriptan
  D08255  Naratriptan (INN)
  D00674  Naratriptan hydrochloride (JAN/USP)  <JP/US>
  D11150  Cenobamate (JAN/USAN/INN)  <US>
  D04300  Ganaxolone (USAN/INN)  <US>
  D04641  Istradefylline (JAN/USAN/INN)  <JP/US>
  D08969  Pimavanserin tartrate (USAN)  <US>
  D11022  Lemborexant (JAN/USAN/INN)  <JP/US>
  Vortioxetine
  D10184  Vortioxetine (USAN)
  D10185  Vortioxetine hydrobromide (JAN/USAN)  <JP/US>
  D12544  Vortioxetine hemihydrobromide (USAN)
  D03215  Armodafinil (USAN/INN)  <US>
  Valbenazine
  D10675  Valbenazine (USAN/INN)
  D10999  Valbenazine tosylate (USAN); Valbenazine tosilate (JAN)  <JP/US>
  Doxapram
  D07873  Doxapram (INN)
  D01872  Doxapram hydrochloride (USP); Doxapram hydrochloride hydrate (JP19)  <JP/US>
  Dordaviprone
  D12733  Dordaviprone (USAN/INN)
  D12734  Dordaviprone hydrochloride (JAN/USAN)  <US>
  D12756  Vonoprazan and amoxicillin  <US>
